Pathway figure: Potential Alzheimer’s Disease Therapeutics Among Weak Cysteine Protease Inhibitors Exhibit Mechanistic Differences Regarding Extent of Cathepsin B Up-Regulation and Ability to Block Calpain
Paper: Potential Alzheimer’s Disease Therapeutics Among Weak Cysteine Protease Inhibitors Exhibit Mechanistic Differences Regarding Extent of Cathepsin B Up-Regulation and Ability to Block Calpain. Heather Romine, et al. Eur Sci J. 2017 Oct;13:38-59. PMC5967645, F7

Caption: PADK has a positive and selective effect on lysosomal CatB which likely explains its beneficial effect on AD-type protein accumulation pathology. E64d elicits low-level positive CatB modulation which may be part of its therapeutic action. In addition, evidence indicates that E64d potently blocks pathogenic, calpain-mediated cytoskeletal damage, and the compound is known to block a number of lysosomal enzymes. The singular action on calpain or the dual effect on calpain and the lysosomal pathway may explain E64d’s protective results.
